MNXR182730: TrnRxn_cpd11451

Reaction: menaquinone-2 (MNXM89812) [side 1] = menaquinone-2 (MNXM89812) [side 2]
Mass and charge balanced. Transport between compartments.

The same reaction in each source database:
- ModelSEED rxn39122 (TrnRxn_cpd11451): mql7 [inside] = mql7 [outside]
